Biosynthesis of Discodermin A, Discodermin B, Discodermin C, Discodermin D in Candidatus Entotheonella monilis DK1

Organism: Candidatus Entotheonella monilis DK1 (NCBI taxon 3381460)
Biosynthetic class: NRPS, Type I (thioesterases dscD (Type I); release by macrolactonization [doi:10.1038/s41589-025-02066-0])
Locus: CAZZSK010000077, positions 8740-66782. Evidence linking the locus to the compound: Enzymatic assays [doi:10.1038/s41589-025-02066-0]; Correlation of genomic and metabolomic data [doi:10.1038/s41589-025-02066-0]
Annotation: completeness unknown, quality questionable.

Compounds
- Discodermin A: C77H116N20O22S, 1704.8294 Da; SMILES C[C@@H]1[C@@H](C(=O)N([C@H](C(=O)N[C@@H](C(=O)N[C@H](C(=O)N[C@H](C(=O)NCC(=O)O1)CCC(=O)N)[C@@H](C)O)CC(C)C)CCC(=O)N)C)NC(=O)[C@@H](CS(=O)(=O)O)NC(=O)[C@H](CCCN=C(N)N)NC(=O)[C@@H](CC2=CNC3=CC=CC=C32)NC(=O)[C@H](C(C)(C)C)NC(=O)[C@@H](C(C)(C)C)NC(=O)[C@@H]4CCCN4C(=O)[C@H](CC5=CC=CC=C5)NC(=O)[C@@H](C)NC=O; bioactivity: Antibiotic (antibacterial), Cytotoxicity; structure evidence: NMR [doi:10.1016/S0040-4039(01)81553-7, doi:10.1016/S0040-4020(01)89347-9, doi:10.1021/np50038a006]; database ids pubchem:25079045
- Discodermin B: C76H114N20O22S, 1690.8137 Da; SMILES CC1C(C(=O)N(C(C(=O)NC(C(=O)NC(C(=O)NC(C(=O)N(CC(=O)O1)C)C(C)O)CC(=O)N)CC(C)C)CCC(=O)N)C)NC(=O)C(CS(=O)(=O)O)NC(=O)C(CCCN=C(N)N)NC(=O)C(CC2=CNC3=CC=CC=C32)NC(=O)C(C(C)(C)C)NC(=O)C(C(C)C)NC(=O)C4CCCN4C(=O)C(CC5=CC=CC=C5)NC(=O)C(C)NC=O; bioactivity: Antibiotic (antibacterial), Cytotoxicity; structure evidence: NMR [doi:10.1016/S0040-4020(01)89347-9, doi:10.1016/S0040-4039(00)61947-0]; database ids pubchem:25082838
- Discodermin C: C76H114N20O22S, 1690.8137 Da; SMILES CC1C(C(=O)N(C(C(=O)NC(C(=O)NC(C(=O)NC(C(=O)N(CC(=O)O1)C)C(C)O)CC(=O)N)CC(C)C)CCC(=O)N)C)NC(=O)C(CS(=O)(=O)O)NC(=O)C(CCCN=C(N)N)NC(=O)C(CC2=CNC3=CC=CC=C32)NC(=O)C(C(C)C)NC(=O)C(C(C)(C)C)NC(=O)C4CCCN4C(=O)C(CC5=CC=CC=C5)NC(=O)C(C)NC=O; bioactivity: Antibiotic (antibacterial), Cytotoxicity; structure evidence: NMR [doi:10.1016/S0040-4020(01)89347-9, doi:10.1016/S0040-4039(00)61947-0]; database ids pubchem:25082839
- Discodermin D: C75H112N20O22S, 1676.7981 Da; SMILES CC1C(C(=O)N(C(C(=O)NC(C(=O)NC(C(=O)NC(C(=O)N(CC(=O)O1)C)C(C)O)CC(=O)N)CC(C)C)CCC(=O)N)C)NC(=O)C(CS(=O)(=O)O)NC(=O)C(CCCN=C(N)N)NC(=O)C(CC2=CNC3=CC=CC=C32)NC(=O)C(C(C)C)NC(=O)C(C(C)C)NC(=O)C4CCCN4C(=O)C(CC5=CC=CC=C5)NC(=O)C(C)NC=O; bioactivity: Antibiotic (antibacterial), Cytotoxicity; structure evidence: NMR [doi:10.1016/S0040-4020(01)89347-9, doi:10.1016/S0040-4039(00)61947-0]; database ids pubchem:25082837

Annotated genes
- dscA
- dscB
- dscC
- dscD
- dscE
- dscF

References: doi:10.1038/s41589-025-02066-0, doi:10.1016/S0040-4039(01)81553-7, doi:10.1016/S0040-4020(01)89347-9, doi:10.1021/np50038a006, doi:10.1016/S0040-4039(00)61947-0